A drug

## Properties
* Component: Chondroitin sulfate, Iron colloid

## Efficacy
* Anti-anemic, Hematinic, Supplement (iron)

## Class
* Blood modifier agent
* DG01694  Iron preparation

Name of this drug: Chondroitin sulfate and iron colloid
KEGG drug D04945
Also called: Blutal (TN)

## Classification
* Anatomical Therapeutic Chemical (ATC) classification > B BLOOD AND BLOOD FORMING ORGANS > B03 ANTIANEMIC PREPARATIONS > B03A IRON PREPARATIONS > B03AB Iron trivalent, oral preparations > B03AB07 Chondroitin sulfate-iron complex
* Drug groups > Blood modifier agent > DG01694  Iron preparation

## Comment
* Iron preparation
* ATC code: B03AB07

## Cross-references
* PubChem: 17398226
